MNXR183488: reaction in the MetaNetX namespace

Reaction: 2 Reduced flavoprotein + 6-deoxocastasterone + 2 O2 = 2 Oxidized flavoprotein + castasterone + 3 H2O
Not balanced or not checked.
Compounds:
- Reduced flavoprotein (MNXM728241; seedM:cpd12238)
- 6-deoxocastasterone (MNXM735210; chebi:20712), C28H50O4, charge 0, SMILES CC(C)[C@H](C)[C@@H](O)[C@H](O)[C@@H](C)[C@H]1CC[C@H]2[C@@H]3CC[C@H]4C[C@H](O)[C@H](O)C[C@]4(C)[C@H]3CC[C@]12C
- O2 (MNXM735438; chebi:15379), O2, charge 0, SMILES O=O
- Oxidized flavoprotein (MNXM729105; seedM:cpd12264)
- castasterone (MNXM736443; chebi:23051), C28H48O5, charge 0, SMILES CC(C)[C@H](C)[C@@H](O)[C@H](O)[C@@H](C)[C@H]1CC[C@H]2[C@@H]3CC(=O)[C@H]4C[C@H](O)[C@H](O)C[C@]4(C)[C@H]3CC[C@]12C
- H2O (WATER; mnx:WATER), H2O, charge 0, SMILES [H]O[H]

The same reaction in each source database:
- ModelSEED rxn40412: 2 O2 + 2 Reduced flavoprotein + 6-Deoxocastasterone = 3 H2O + 2 Oxidized flavoprotein + Castasterone
